# L-homocysteine biosynthesis (PWY-5344)

Organism: Pseudomonas aeruginosa PAO1
Source: PAMDB

## Proteins
homoserine O-acetyltransferase (metX, PA0390)

## Metabolites
Hydrogen ion; coenzyme A; Hydrogen sulfide; acetate; acetyl-CoA; L-Homoserine; L-Homocysteine; O-acetyl-L-homoserine